Organism: Colwellia psychrerythraea (strain 34H / ATCC BAA-681) (Vibrio psychroerythus)

Sub-pathway: chorismate from D-erythrose 4-phosphate and phosphoenolpyruvate
Step 2 of 7: 3-dehydroquinate synthase, gene aroB (CPS_0473), UniProt Q489N3, EC 4.2.3.4
  7-phospho-2-dehydro-3-deoxy-D-arabino-heptonate = 3-dehydroquinate + phosphate [RHEA:21968]
  Cofactors: Co(2+), Zn(2+), NAD(+)
  Location: Cytoplasm
  Evidence for the pathway: by sequence model
Step 3 of 7: 3-dehydroquinate dehydratase, gene aroQ (CPS_0948), UniProt Q487R8, EC 4.2.1.10
  3-dehydroquinate = 3-dehydroshikimate + H2O [RHEA:21096]
  Evidence for the pathway: by sequence model
Step 4 of 7: Shikimate dehydrogenase (NADP(+)), gene aroE (CPS_0030), UniProt Q48AV5, EC 1.1.1.25
  shikimate + NADP(+) = 3-dehydroshikimate + NADPH + H(+) [RHEA:17737]
  Function: Involved in the biosynthesis of the chorismate, which leads to the biosynthesis of aromatic amino acids. Catalyzes the reversible NADPH linked reduction of 3-dehydroshikimate (DHSA) to yield shikimate (SA).
  Evidence for the pathway: by sequence model
Step 5 of 7: Shikimate kinase, gene aroK (CPS_0472), UniProt Q489N4, EC 2.7.1.71
  shikimate + ATP = 3-phosphoshikimate + ADP + H(+) [RHEA:13121]
  Cofactors: Mg(2+)
  Location: Cytoplasm
  Evidence for the pathway: by sequence model
Step 6 of 7: 3-phosphoshikimate 1-carboxyvinyltransferase, gene aroA (CPS_2333), UniProt Q482G5, EC 2.5.1.19
  3-phosphoshikimate + phosphoenolpyruvate => 5-O-(1-carboxyvinyl)-3-phosphoshikimate + phosphate [RHEA:21256]
  Location: Cytoplasm
  Function: Catalyzes the transfer of the enolpyruvyl moiety of phosphoenolpyruvate (PEP) to the 5-hydroxyl of shikimate-3-phosphate (S3P) to produce enolpyruvyl shikimate-3-phosphate and inorganic phosphate.
  Evidence for the pathway: by sequence model
Step 7 of 7: Chorismate synthase, gene aroC (CPS_3150), UniProt Q47ZC3, EC 4.2.3.5
  5-O-(1-carboxyvinyl)-3-phosphoshikimate = chorismate + phosphate [RHEA:21020]
  Cofactors: FMNH2
  Evidence for the pathway: by sequence model

Pathway: chorismate biosynthesis (metabolic intermediate biosynthesis) in Colwellia psychrerythraea (strain 34H / ATCC BAA-681) (Vibrio psychroerythus).
